Complex: Neuronal nicotinic acetylcholine receptor complex, alpha3-alpha5-beta2
Organism: Rattus norvegicus
Complex Portal accession: CPX-190
Also called: neuronal nicotinic acetylcholine-gated receptor-channel complex; neuronal nicotinic acetylcholine-gated ion channel complex; neuronal nicotinic acetylcholine-gated cation channel complex; neuronal nicotinic cholinergic receptor complex; neuronal acetylcholine receptor; alpha3-alpha5-beta2; neuronal nicotinic acetylcholine-gated receptor complex; ionotropic acetylcholine receptor complex
Assembly: Heteropentamer

A ligand-gated ion channel receptor complex that is sensitive to endogenous achetylcholine and exogenous nicotinic agents. Ligand binding causes a conformational change of the receptor resulting in the formation of a pore that is permeable to Na+ and/or Ca2+ (inward) and K+ (outward) thereby depolarising the neuron. Mediates fast, short-lived, predominantly post-synaptic (PMID:8461135) synaptic transmission of neurotransmitters. alpha5 subunit increases burst duration and rate of desensitization compared to alpha3-beta2 variant. Upregulated by pro-inflammatory cytokines, like TNF-alpha.

Properties: Pentamer with probable stoichiometry of 2x alpha3-2x beta2-1x alpha5. The alpha subunit always supplies the ‘plus’-side of the ligand binding interface and determines ligand affinity whilst any subunit can supply the ‘minus’-binding side which determines ligand selectivity. At least two ligand binding sides are present. The alpha5 subunit can only occupy the 5th position and does not contribute to the ligand binding interfaces. Each subunit has four transmembrane domains and the transmembrane domains 2 line the channel influencing channel conductance and ion selectivity. Signal sequences guide cotranslational assembly in the ER membrane. Palmitoylation of cysteine residues during assembly influence cell-specific expression on the plasma membrane. N-linked, NH2-terminal glycosylation is required for insertion into the plasma membrane. Phosphorylation of the cytoplasmic loop regulates assembly, expression and function. MW ~290 kD for pentamer.

Gene Ontology: acetylcholine binding (GO:0042166); acetylcholine-gated cation channel activity (GO:0022848); membrane depolarization (GO:0051899); nicotinic acetylcholine-gated receptor-channel complex (GO:0005892)

Components:
Chrna3 processed chain (Neuronal acetylcholine receptor subunit alpha-3, UniProt P04757-PRO_0000000348)
Chrnb2 processed chain (Neuronal acetylcholine receptor subunit beta-2, UniProt P12390-PRO_0000000381)
Chrna5 processed chain (Neuronal acetylcholine receptor subunit alpha-5, UniProt P20420-PRO_0000000358)

Ligands: acetylcholine (CHEBI:15355); nicotine (CHEBI:18723)
Evidence: biological system reconstruction evidence based on orthology evidence used in manual assertion (ECO:0005544)
References: PMID 10353988, PMID 19481063, PMID 8663494, PMID 11044728, PMID 25460185, PMID 19126755